SNX1 (sorting nexin 1)
Signalling relations curated in SPIKE. Organism: Homo sapiens.

Interacts with: VPS35 (IP) [PMID 16189514]; SNX6 (IP) [PMID 16713569]; F2R (IP) [PMID 16189514]; PDGFRB (IP) [PMID 16189514]; HGS (IP) [PMID 16713569]; ACVR1B (IP) [PMID 16189514]